One subsystem of iCstr1116FB23 (BioModels MODEL2304270004), a genome-scale metabolic model of Corynebacterium striatum: 15 reactions and 14 genes.

1. Acetolactate synthase, EC 2.2.1.6
   H+ + 2 Pyruvate => (S)-2-Acetolactate + CO2  (default)
   Genes: I6I73_04325 or (I6I73_02055 and I6I73_02060)

2. Ketol-acid reductoisomerase (2,3-dihydroxy-3-methylbutanoate), EC 1.1.1.383, 1.1.1.86
   (R)-2,3-Dihydroxy-3-methylbutanoate + NADP+ <=> (S)-2-Acetolactate + H+ + NADPH  (default)
   Genes: I6I73_02050

3. Dihydroxy-acid dehydratase (2,3-dihydroxy-3-methylbutanoate), EC 4.2.1.9
   (R)-2,3-Dihydroxy-3-methylbutanoate => 3-Methyl-2-oxobutanoate + H2O  (default)
   Genes: I6I73_02070

4. 3-methyl-2-oxobutanoate hydroxymethyltransferase, EC 2.1.2.11
   3-Methyl-2-oxobutanoate + H2O + 5,10-Methylenetetrahydrofolate => 2-Dehydropantoate + 5,6,7,8-Tetrahydrofolate  (default)
   Genes: I6I73_10655

5. 2-dehydropantoate 2-reductase, EC 1.1.1.169
   2-Dehydropantoate + H+ + NADPH => NADP+ + (R)-Pantoate  (default)
   Genes: I6I73_09510

6. Pantothenate synthase, EC 6.3.2.1
   Beta-Alanine + ATP + (R)-Pantoate => AMP + H+ + (R)-Pantothenate + Diphosphate  (default)
   Genes: I6I73_09505 or I6I73_10650

7. Pantothenate kinase, EC 2.7.1.33
   ATP + (R)-Pantothenate => D-4'-Phosphopantothenate + ADP + H+  (default)
   Genes: I6I73_03090

8. 4'-Phosphopantothenate:L-cysteine ligase, EC 6.3.2.5
   D-4'-Phosphopantothenate + ATP + L-Cysteine => N-((R)-4-Phosphopantothenoyl)-L-cysteine + AMP + H+ + Diphosphate  (default)
   Genes: I6I73_01765

9. Phosphopantothenoylcysteine decarboxylase, EC 4.1.1.36
   N-((R)-4-Phosphopantothenoyl)-L-cysteine + H+ => CO2 + Pantetheine 4'-phosphate  (default)
   Genes: I6I73_01765

10. Pantetheine-phosphate adenylyltransferase, EC 2.7.7.3
   ATP + H+ + Pantetheine 4'-phosphate => Dephospho-CoA + Diphosphate  (default)
   Genes: I6I73_01845

11. Dephospho-CoA kinase, EC 2.7.1.24
   ATP + Dephospho-CoA => ADP + CoA + H+  (default)
   Genes: I6I73_00930

12. ATP:pantetheine 4-phosphotransferase, EC 2.7.1.33, 2.7.1.34
   ATP + Pantetheine <=> ADP + H+ + Pantetheine 4'-phosphate  (default)
   Genes: I6I73_03090

13. ATP:pantothenoyl-L-cysteine 4-phosphotransferase, EC 2.7.1.33
   ATP + N-Pantothenoylcysteine <=> N-((R)-4-Phosphopantothenoyl)-L-cysteine + ADP + H+  (default)
   Genes: I6I73_03090

14. Valine transaminase, EC 2.6.1.42, 2.6.1.6
   2-Oxoglutarate + L-Valine <=> 3-Methyl-2-oxobutanoate + L-Glutamate  (default)
   Genes: I6I73_11460

15. PNCDC, EC 4.1.1.30
   H+ + N-Pantothenoylcysteine => CO2 + Pantetheine  (default)
   Genes: I6I73_03090

Genes: I6I73_04325, I6I73_02055, I6I73_02060, I6I73_02070, I6I73_00930, I6I73_09510, I6I73_02050, I6I73_10655, I6I73_09505, I6I73_10650, I6I73_03090, I6I73_01765, I6I73_01845, I6I73_11460

Subsystem: Pantothenate and CoA biosynthesis